Mir331 (MGI:MGI:3619347)
GO-CAM causal activity model. Organism: Mus musculus.

Annotated activities:
- Mir331 acts causally upstream of or within sensory perception of sound [PMID 23646144]
- Mir331 acts causally upstream of or within cellular response to leukemia inhibitory factor [PMID 20439489]
- Mir331 acts causally upstream of or within response to bacterium [PMID 24205035]
- Mir331 acts causally upstream of or within cellular response to tumor necrosis factor [PMID 24349514]
Other statements:
- Mir331 (part of RISC complex) [PMID 23185045]